Reaction catalysed:
- oxaloacetate + acetyl-CoA + H2O = citrate + CoA + H(+)
Rhea reactions: oxaloacetate + acetyl-CoA + H2O = citrate + CoA + H(+) (RHEA:16845)
Pathways recorded on its proteins:
- Carbohydrate metabolism; tricarboxylic acid cycle; isocitrate from oxaloacetate (97)
- Organic acid metabolism; propanoate degradation (14)
- Carbohydrate metabolism; glyoxylate cycle; isocitrate from oxaloacetate (1)
- Carbohydrate metabolism; tricarboxylic acid cycle (1)

Swiss-Prot proteins (105 in 87 organisms):
- Acetobacter aceti: aarA (P20901)
- Acidithiobacillus ferridurans: gltA (P51045)
- Acinetobacter calcoaceticus subsp. anitratus: gltA (P20902)
- Aedes aegypti (Yellowfever mosquito) (Culex aegypti): AAEL002956 (Q17GM7), AAEL011789 (Q16P20)
- Antarctic bacterium DS2-3R: gltA (O34002)
- Arabidopsis thaliana (Mouse-ear cress): CSY1 (Q9LXS7), CSY2 (Q9LXS6), CSY3 (Q9SJH7), CSY4 (P20115), CSY5 (Q9M1D3)
- Aspergillus fumigatus (Neosartorya fumigata): mcsA (Q50I20)
- Aspergillus fumigatus (strain CBS 144.89 / FGSC A1163 / CEA10) (Neosartorya fumigata): mcsA (B0YD89)
- Aspergillus nidulans (strain FGSC A4 / ATCC 38163 / CBS 112.46 / NRRL 194 / M139) (Emericella nidulans): citA (O00098), mcsA (Q9TEM3)
- Aspergillus niger: cit-1 (P51044)
- Bacillus subtilis (strain 168): citZ (P39120), citA (P39119), mmgD (P45858)
- Bartonella bacilliformis: gltA (P51031)
- Bartonella doshiae: gltA (Q59198)
- Bartonella elizabethae (Rochalimaea elizabethae): gltA (P51032)
- Bartonella henselae (strain ATCC 49882 / DSM 28221 / CCUG 30454 / Houston 1) (Rochalimaea henselae): gltA (P51033)
- Bartonella quintana (strain Toulouse) (Rochalimaea quintana): gltA (P51034)
- Bartonella taylorii: gltA (Q59258)
- Bartonella vinsonii (Rochalimaea vinsonii): gltA (P51036)
- Bartonella vinsonii subsp. berkhoffii: gltA (P51035)
- Bradyrhizobium diazoefficiens (strain JCM 10833 / BCRC 13528 / IAM 13628 / NBRC 14792 / USDA 110): gltA (P94325)
- Caenorhabditis briggsae: cts-1 (Q61JF9)
- Caenorhabditis elegans: cts-1 (P34575)
- Candida tropicalis (Yeast): CIT (P79024)
- Citrus maxima (Pomelo) (Citrus grandis): CIT (P49298)
- Corynebacterium glutamicum (strain ATCC 13032 / DSM 20300 / JCM 1318 / BCRC 11384 / CCUG 27702 / LMG 3730 / NBRC 12168 / NCIMB 10025 / NRRL B-2784 / 534): gltA (P42457), prpC1 (Q8NSH7), prpC2 (Q8NSL1)
- Coxiella burnetii (strain RSA 493 / Nine Mile phase I): gltA (P18789)
- Cucurbita maxima (Pumpkin) (Winter squash): P49299
- Cupriavidus necator (Alcaligenes eutrophus) (Ralstonia eutropha): prpC (Q937N9)
- Daucus carota (Wild carrot): CS (O80433)
- Deinococcus radiodurans (strain ATCC 13939 / DSM 20539 / JCM 16871 / CCUG 27074 / LMG 4051 / NBRC 15346 / NCIMB 9279 / VKM B-1422 / R1): gltA (Q9RWB2)
- Dictyostelium discoideum (Social amoeba): gltA (Q86AV6), cs (Q553V1), cshA (Q8MQU6)
- Drosophila melanogaster (Fruit fly): Cs1 (Q9W401)
- Escherichia coli (strain K12): gltA (P0ABH7), prpC (P31660)
- Escherichia coli O6:H1 (strain CFT073 / ATCC 700928 / UPEC): gltA (P0ABH8)
- Fragaria ananassa (Strawberry) (Fragaria chiloensis x Fragaria virginiana): MCSI (P83372)
- Fusarium solani (Filamentous fungus): mcsA (C7C435)
- Gibberella moniliformis (Maize ear and stalk rot fungus) (Fusarium verticillioides): mcsA (C7C436)
- Glossina morsitans morsitans (Savannah tsetse fly): Q0QHL3
- Haloferax volcanii (strain ATCC 29605 / DSM 3757 / JCM 8879 / NBRC 14742 / NCIMB 2012 / VKM B-1768 / DS2) (Halobacterium volcanii): citZ (D4GS06)
- Helicobacter pylori (strain ATCC 700392 / 26695) (Campylobacter pylori): gltA (P56062)
- Helicobacter pylori (strain J99 / ATCC 700824) (Campylobacter pylori J99): gltA (Q9ZN37)
- Heyndrickxia coagulans (Weizmannia coagulans): ctsA (P27660)
- Leishmania braziliensis: LbrM18_V2.0760 (A4H9H8)
- Leishmania infantum: LinJ18.0690 (A4HXU4)
- Leishmania major: LmjF18.0680 (Q4QDX3)
- Mycobacterium bovis (strain ATCC BAA-935 / AF2122/97): citA (P63778)
- Mycobacterium tuberculosis (strain ATCC 25618 / H37Rv): gltA2 (P9WPD5), citA (P9WPD3), prpC (I6Y9Q3)
- Mycobacterium tuberculosis (strain ATCC 35801 / TMC 107 / Erdman): gltA1 (H8F0D7)
- Mycobacterium tuberculosis (strain CDC 1551 / Oshkosh): gltA2 (P9WPD4), citA (P9WPD2)
- Mycolicibacterium smegmatis (Mycobacterium smegmatis): gltA (P26491)
- Neurospora crassa (strain ATCC 24698 / 74-OR23-1A / CBS 708.71 / DSM 1257 / FGSC 987): cit-1 (P34085)
- Populus euphratica (Euphrates poplar): P84543
- Pseudomonas aeruginosa (strain ATCC 15692 / DSM 22644 / CIP 104116 / JCM 14847 / LMG 12228 / 1C / PRS 101 / PAO1): gltA (P14165)
- Pyrococcus furiosus (strain ATCC 43587 / DSM 3638 / JCM 8422 / Vc1): gltA (Q53554)
- Rhizobium meliloti (strain 1021) (Ensifer meliloti) (Sinorhizobium meliloti): gltA (O33915)
- Rhizobium tropici: ccsA (P51037), pcsA (P51038)
- Rickettsia africae (strain ESF-5): gltA (Q59732)
- Rickettsia akari: gltA (Q59730)
- Rickettsia australis: gltA (P51039)
- Rickettsia bellii: gltA (Q59734)
- Rickettsia bellii (strain RML369-C): gltA (Q1RGV8)
- Rickettsia canadensis: gltA (P51041)
- Rickettsia conorii (strain ATCC VR-613 / Malish 7): gltA (P51042)
- Rickettsia conorii subsp. caspia (strain A-167) (Astrakhan rickettsia): gltA (Q59136)
- Rickettsia felis (strain ATCC VR-1525 / URRWXCal2) (Rickettsia azadi): gltA (P51040)
- Rickettsia helvetica: gltA (Q59741)
- Rickettsia japonica: gltA (Q59742)
- Rickettsia massiliae: gltA (Q59748)
- Rickettsia parkeri: gltA (Q59759)
- Rickettsia prowazekii (strain Madrid E): gltA (P09948)
- Rickettsia rhipicephali: gltA (Q59768)
- Rickettsia sibirica (strain ATCC VR-151 / 246): gltA (Q59778)
- Rickettsia slovaca (strain 13-B): gltA (Q59776)
- Rickettsia typhi (strain ATCC VR-144 / Wilmington): gltA (P51043)
- Saccharolobus solfataricus (strain ATCC 35092 / DSM 1617 / JCM 11322 / P2) (Sulfolobus solfataricus): gltA (P80148)
- Saccharomyces cerevisiae (strain ATCC 204508 / S288c) (Baker's yeast): CIT2 (P08679)
- Salmonella typhimurium (strain LT2 / SGSC1412 / ATCC 700720): gltA (O68883), prpC (Q56063)
- Schizosaccharomyces pombe (strain 972 / ATCC 24843) (Fission yeast): cit1 (Q10306)
- Shewanella oneidensis (strain ATCC 700550 / JCM 31522 / CIP 106686 / LMG 19005 / NCIMB 14063 / MR-1): prpC (Q8EJW2)
- Solanum tuberosum (Potato): Q43175
- Streptococcus mutans serotype c (strain ATCC 700610 / UA159): citZ (Q59939)
- Streptomyces hygroscopicus: gltA (P20903)
- Synechocystis sp. (strain ATCC 27184 / PCC 6803 / Kazusa): gltA (Q59977)
- Tetrahymena thermophila: P24118
- Thermoplasma acidophilum (strain ATCC 25905 / DSM 1728 / JCM 9062 / NBRC 15155 / AMRC-C165): gltA (P21553)
- Thermosulfidibacter takaii (strain DSM 17441 / JCM 13301 / NBRC 103674 / ABI70S6): gltA (A0A0S3QTD0)
- Yarrowia lipolytica (strain CLIB 122 / E 150) (Yeast) (Candida lipolytica): YALI0E02684g (Q6C793)

This is EC 2.3.3.16, citrate synthase (unknown stereospecificity).
Other names: citrate condensing enzyme; citrate synthetase; citric-condensing enzyme; citric synthase; citrogenase; CoA-acetylating citrate oxaloacetate-lyase; condensing enzyme; oxalacetic transacetase; oxaloacetate transacetase
Class: Transferases (EC 2.-.-.-) > Acyltransferases (EC 2.3.-.-) > Acyl groups converted into alkyl groups on transfer (EC 2.3.3.-)
Comments:
- This entry has been included to accommodate those citrate synthases for which the stereospecificity with respect to C2 of oxaloacetate has not been established (cf. EC 2.3.3.1 and EC 2.3.3.3).
